A compound

[Properties]
Formula: C16H24N2O15P2
Exact mass: 546.0652
Mol weight: 546.31

[Reactions]
dTDP-6-deoxy-beta-L-talose + NADP+ <=> this compound + NADPH + H+ (R02776, EC 1.1.1.134, 1.1.1.344)
dTDP-L-rhamnose + NADP+ <=> this compound + NADPH + H+ (R02777, EC 1.1.1.133)
this compound <=> dTDP-4-oxo-2,6-dideoxy-L-mannose (R06445)
dTDP-4-oxo-6-deoxy-D-glucose <=> this compound (R06514, EC 5.1.3.13)
dTDP-6-deoxy-beta-L-talose + NAD+ <=> this compound + NADH + H+ (R10190, EC 1.1.1.339, 1.1.1.344)

[Pathways]
Streptomycin biosynthesis (map00521)
Polyketide sugar unit biosynthesis (map00523)
O-Antigen nucleotide sugar biosynthesis (map00541)
Metabolic pathways (map01100)
Biosynthesis of secondary metabolites (map01110)
Biosynthesis of nucleotide sugars (map01250)

[Modules]
dTDP-L-Rha biosynthesis, Glc-1P => dTDP-L-Rha (M00793)
dTDP-6-deoxy-L-Tal biosynthesis, Glc-1P => dTDP-6-deoxy-L-Tal (M01022)

Name of this compound: dTDP-4-dehydro-beta-L-rhamnose
KEGG compound C00688
Also called: dTDP-4-dehydro-6-deoxy-beta-L-mannose; dTDP-4-oxo-6-deoxy-L-mannose; dTDP-4-oxo-L-rhamnose; dTDP-4-keto-6-deoxy-L-mannose

[Cross-references]
PubChem: 3957
ChEBI: 15744 45868
PDB-CCD: TDO[PDBj]
J-GLOBAL: J1.118.397B
